Organism: Aegilops tauschii subsp. strangulata (Goatgrass)

Member: Granule-bound starch synthase 1, UniProt P84766, EC 2.4.1.242
  an NDP-alpha-D-glucose + [(1->4)-alpha-D-glucosyl](n) = [(1->4)-alpha-D-glucosyl](n+1) + a ribonucleoside 5'-diphosphate + H(+) [RHEA:15873]
  Location: Plastid, chloroplast. Plastid, amyloplast

Pathway: starch biosynthesis (glycan biosynthesis) in Aegilops tauschii subsp. strangulata (Goatgrass).
